Curated chemical-gene interactions, Comparative Toxicogenomics Database
Organism: Palaemon pugio

The compound affects the expression of mRNA:
- CTSB (PMID 16786705)

The compound affects the expression of protein:
- CTSB (PMID 16786705)

Compound: Endosulfan (MeSH D004726)
